Complex: High-throughput cluster 4
Organism: Saccharomyces cerevisiae S288C
Source: YHTP2008, clusters from affinity purification and mass spectrometry

Subunits:
1. BFR2
2. BMS1
3. BUD21
4. CST29
5. DIM1
6. DIP2
7. ECM16
8. EMG1
9. ENP1
10. ENP2
11. IMP3
12. IMP4
13. KRE31
14. KRE33
15. KRR1
16. MPP10
17. NAN1
18. NOP1
19. NOP14
20. NOP58
21. PNO1
22. POL5
23. PWP2
24. RCL1
25. ROK1
26. RPS13
27. RPS7A
28. RPS8A
29. RRP12
30. RRP9
31. SIK1
32. SOF1
33. UTP10
34. UTP15
35. UTP18
36. UTP19
37. UTP20
38. UTP21
39. UTP22
40. UTP30
41. UTP4
42. UTP5
43. UTP6
44. UTP8
45. UTP9
46. YLR003C

Related known complex: cytoplasmic ribosomal small subunit; Nop56p/Nop1p complex; rRNA splicing; small nucleolar ribonucleoprotein complex